Drug: Tolterodine (USAN/INN)
KEGG drug D00646

Properties:
  Formula: C22H31NO
  Exact mass: 325.2406
  Mol weight: 325.49

Efficacy:
  Overactive bladder agent, Muscarinic acetylcholine receptor antagonist

Targets:
  CHRM3

Pathways of the targets:
  Calcium signaling pathway (hsa04020)
  Neuroactive ligand-receptor interaction (hsa04080)
  Cholinergic synapse (hsa04725)

Metabolism:
  Enzyme: CYP2D6, CYP3A4

Class:
  Neuropsychiatric agent
  DG01491  Muscarinic cholinergic receptor antagonist
  Metabolizing enzyme substrate
  DG01644  CYP2D6 substrate
  DG01633  CYP3A/CYP3A4 substrate
  DG02913  CYP3A4 substrate

Classification:
  Anatomical Therapeutic Chemical (ATC) classification > G GENITO URINARY SYSTEM AND SEX HORMONES > G04 UROLOGICALS > G04B UROLOGICALS > G04BD Drugs for urinary frequency and incontinence > G04BD07 Tolterodine
  Drug groups > Neuropsychiatric agent > DG01491  Muscarinic cholinergic receptor antagonist > DG00480  Tolterodine
  Drug groups > Metabolizing enzyme substrate > DG01644  CYP2D6 substrate > DG00480  Tolterodine
  Drug groups > Metabolizing enzyme substrate > DG01633  CYP3A/CYP3A4 substrate > DG02913  CYP3A4 substrate > DG00480  Tolterodine
  Target-based classification of drugs > G Protein-coupled receptors > Rhodopsin family > Acetylcholine (muscarinic) > CHRM3
  Drug metabolizing enzymes and transporters [br08309.html] > Drug metabolizing enzymes

Comment:
  Same as: C07750
  ATC code: G04BD07
  Chemical structure group: DG00480
  Product (DG00480): D01148<US>

Cross-references:
  CAS: 124937-51-5
  PubChem: 7847712
  ChEBI: 9622
  LigandBox: D00646
  NIKKAJI: J561.859B
